PROTEIN-NRIP (cpd29530) in ModelSEED biochemistry

Formed in:
- GLNG-CPLX + PROTEIN-NRIIP <=> PROTEIN-NRII + PROTEIN-NRIP (rxn28040)
- GLNG-CPLX + PROTEIN-NRIIP <=> GLNL-CPLX + PROTEIN-NRIP (rxn28775)
Consumed in:
- H2O + PROTEIN-NRIP <=> Phosphate + GLNG-CPLX (rxn28038)